Reaction: 2 NADPH + 7-Cyano-7-deazaguanine <-> 2 NADP+ + 7-Aminomethyl-7-deazaguanine (SABIO-RK)

Bacillus subtilis: preQ1 synthase (EC 1.7.1.13), queF (O31678). Source: Mechanistic studies of Bacillus subtilis QueF, the nitrile oxidoreductase involved in queuosine biosynthesis (PMID 17929836).
  NADPH + 7-Cyano-7-deazaguanine => NADP+ + 7-Aminomethyl-7-deazaguanine; rate law Ping Pong Bi-Uni Uni-Bi Ter Ter; recombinant; pH 7.5, 30 °C; kcat 0.011 ± 0.0006667 s^-1, concentration(NADPH) 5e-06 to 0.00014 M, concentration(7-Cyano-7-deazaguanine) 2e-05 M, concentration(unknown compound) 7.76e-07 M, Km(NADPH) 1.92e-05 ± 1.1e-06 M
  7-Cyano-7-deazaguanine + NADPH => 7-Aminomethyl-7-deazaguanine + NADP+; rate law Ping Pong Bi-Uni Uni-Bi Ter Ter; recombinant; pH 7.5, 30 °C; concentration(7-Cyano-7-deazaguanine) 6.6e-08 to 2e-06 M, concentration(NADPH) 0.0004 M, Km(7-Cyano-7-deazaguanine) 1.92e-05 ± 1.07e-06 M, concentration(unknown compound) 2.5e-08 M, kcat 0.0115 ± 0.0003333 s^-1